Organism: Bradyrhizobium sp. (strain ORS 278)

Sub-pathway: protein N(6)-(lipoyl)lysine from octanoyl-[acyl-carrier-protein]
Step 1 of 2: Octanoyltransferase, gene lipB (BRADO3259), UniProt A4YT30, EC 2.3.1.181
  octanoyl-[ACP] + L-lysyl-[protein] = N(6)-octanoyl-L-lysyl-[protein] + holo-[ACP] + H(+) [RHEA:17665]
  Location: Cytoplasm
  Function: Catalyzes the transfer of endogenously produced octanoic acid from octanoyl-acyl-carrier-protein onto the lipoyl domains of lipoate-dependent enzymes. Lipoyl-ACP can also act as a substrate although octanoyl-ACP is likely to be the physiological substrate.
  Evidence for the pathway: by sequence model
Step 2 of 2: Lipoyl synthase, gene lipA (BRADO3879), UniProt A4YUR5, EC 2.8.1.8
  [[Fe-S] cluster scaffold protein carrying a second [4Fe-4S](2+) cluster] + N(6)-octanoyl-L-lysyl-[protein] + 2 oxidized [2Fe-2S]-[ferredoxin] + 2 S-adenosyl-L-methionine + 4 H(+) = [[Fe-S] cluster scaffold protein] + N(6)-[(R)-dihydrolipoyl]-L-lysyl-[protein] + 4 Fe(3+) + 2 hydrogen sulfide + 2 5'-deoxyadenosine + 2 L-methionine + 2 reduced [2Fe-2S]-[ferredoxin] [RHEA:16585]
  Cofactors: [4Fe-4S] cluster
  Location: Cytoplasm
  Function: Catalyzes the radical-mediated insertion of two sulfur atoms into the C-6 and C-8 positions of the octanoyl moiety bound to the lipoyl domains of lipoate-dependent enzymes, thereby converting the octanoylated domains into lipoylated derivatives.
  Evidence for the pathway: by sequence model

Pathway: protein lipoylation via endogenous pathway (protein modification) in Bradyrhizobium sp. (strain ORS 278).
